Candidate Homo sapiens genes, from OCR of the figure and alias matching: NDUFAB1, SCGB1D4, SCGB1D2, LIPA

Caption: Lipoic acid biosynthetic and salvage pathways. A, mode of attachment of lipoic acid and the structure of the innermost LD of the E. coli PDH E2 protein (AceF). In this depiction, the lipoylated lysine is at the top of the structure (the protruding β-turn) and the N and C termini of the domain are at the bottom of the structure. B, biosynthetic pathway is at the top of the figure, and the LplA-dependent salvage pathway is at the bottom. Lipoic acid is synthesized as an offshoot of fatty acid biosynthesis by the consecutive activities of LipB and LipA. LipB transfers an octanoyl moiety from octanoyl-ACP to the ϵ-amino group of a specific lysine residue of the highly conserved lipoyl domains of the PDH, OGDH, and Gcv complexes. LipA then inserts two sulfur atoms at positions 6 and 8 of the octanoyl moiety of the LipB product to form the functional enzyme complexes. The curved arrow is the putative pathway that would proceed by sulfur insertion into octanoyl-ACP (see Introduction). Carbons 6 and 8 of the octanoyl moiety are labeled.
Paper: Protein-Protein Interactions in Assembly of Lipoic Acid on the 2-Oxoacid Dehydrogenases of Aerobic Metabolism. Bachar H. Hassan, et al. J Biol Chem. 2011 Mar 11;286(10):8263-8276. PMC3048712, F2
Pathway figure: Lipoic acid biosynthetic and salvage pathways
